Relations of Homo sapiens SNORD116-1 in Comparative Toxicogenomics Database, through Pathway Commons

SNORD116-1 is affected by benzo[a]pyrene [PMID 27901495]; chromium(6+) [PMID 30690063]; cyclosporin A [PMID 27989131]; potassium chromate [PMID 22714537]; sodium fluoride [PMID 26339601].